linalool biosynthesis I

Organisms with evidence: Artemisia annua
Source: PlantCyc 17.0

Identifier: PWY-7182
Pathway class: Monoterpenoid Biosynthesis
Expected taxonomic range: Eukaryota
References: PMID 10562427, 17440821

Summary:
General Background Linalool is an acyclic monoterpene alcohol with a pleasant fragrance associated with a diverse array of plants. It is a primary compound in floral scent research. Both (3R)-linalool and (3S)-linalool enantiomeric forms occur in nature. Linalool is involved as an attractant in plant interactions with pollinators, herbivores and parasitoids. It has also been shown to be induced by artificial wounding and by jasmonic acid [PMID 17440821]. The de novo synthesis of linalool has been demonstrated in floral tissues [PMID 17440821], barks and roots. Fungi, junipers, dicots and monocots emit linalool along with other monoterpenoids. About this Pathway This pathway describes the synthesis of (3R)-linalool in Artemisia annua. The enzyme farnesyl pyrophosphate synthase catalyzes the synthesis of geranyl diphosphate from dimethylallyl diphosphate. Linalool synthase then catalyzes the conversion of geranyl diphosphate to (3R)-linalool.

Reaction steps:
1. prenyl pyrophosphate + 3-methylbut-3-en-1-yl pyrophosphate => geranyl pyrophosphate + pyrophosphate (EC 2.5.1.1; GPPSYN-RXN)
   enzyme: dimethylallyltranstransferase [Arabidopsis thaliana], encoded by FPS1 (AT5G47770); evidence: PMID 8631820, 7858223. Note: The Arabidopsis thaliana gene FPS1 was shown to complement the mutant phenotype of the Saccharomyces cerevisiae mutant strain CC25 which bears a leaky mutation (erg20) preventing the condensation of GPP with IPP to form FPP, resulting in a lethal phenotype. The complementation experiment therefore demonstrates the ability of FPS to catalyze the conversion of GPP into FPP. Moreover, the Arabidopsis gene was also able to complement another S. cerevisiae mutant strain (DD163) where the FPP synthase gene was fully disrupted, showing that the FPS1 catalyzes both IPP condensation steps.
   enzyme: geranylpyrophosphate synthase [Arabidopsis thaliana], encoded by GPPS (AT2G34630); evidence: PMID 11069698. Note: The Arabidopsis thaliana protein encoded by the GPPS gene was expressed in E. coli. Extracts of the bacteria recombinantly expressing the heterologous protein were shown to catalyze the condensation of DMAPP and IPP into GPP. The protein fused to the reporter GFP was shown to localize in the chloroplasts of Arabidopsis leaves. The enzyme was not able to accept any other allylic diphosphate substrates (GPP, FPP, GGPP) for prenyl condensation.
   enzyme: geranyl pyrophosphate synthase [Capsicum annuum], encoded by GGPS1-C; located in plastid; evidence: PMID 1303794, 7888631. Note: The enzyme was isolated by affinity chromatography and purified to homogeneity from Capsicum chromoplasts. It is a homodimeric enzyme. In chromoplasts, this protein behaves as an integral component of the phytoene synthase complex involved in superpathway of carotenoid biosynthesis in plants. The enzyme is devoid of isopentenyl pyrophosphate isomerase activity.
   enzyme: Z,Z-farnesyl pyrophosphate synthase [Solanum habrochaites], encoded by zFPS; evidence: PMID 19155349. Note: A cDNA clone was isolated from the glandular trichomes of Wild tomato Solanum habrochaites. The cDNA encodes a protein that can catalyze the conversion of 3-methylbut-3-en-1-yl pyrophosphate and prenyl pyrophosphate into (2Z,6Z)-farnesyl pyrophosphate. This gene bears homology to kaurene synthases and co-segrgates with SBS (santalene and bergamotene synthase). It is specifically expressed in the trichomes.
   enzyme: geranyl diphosphate synthase [Clarkia breweri], encoded by G-15940; evidence: PMID 11848932, 15031409. Note: GPP synthase (GPPS) catalyzes the synthesis of the C10 monoterpene geranyl diphosphate (GPP) from the C5 compounds isopentenyl diphosphate and dimethylallyl diphosphate. Clarkia breweri has a floral scent rich in monoterpenes and possesses a heterodimeric GPPS similar to the one reported from Mentha x piperita (peppermint). A cDNA encoding the small subunit of the enzyme was isolated from Clarkia breweri and shown to have 45% amino acid sequence identity to the Mentha x piperita GPPS small subunit. The Clarkia breweri small subunit was coexpressed with the large subunit from Mentha x piperita and had geranyl diphosphate synthase activity.
   enzyme: geranyl pyrophosphate synthase [Hevea brasiliensis], encoded by hbgg; evidence: PMID 12531482. Note: A cDNA of Hevea brasiliensis (hggp) was shown to encode for a protein with geranylgeranyl diphosphate synthase activity (GGPP synthase). The protein, expressed in E.coli and purified, has a broad pH profile with a wide optimum range around 8-9. The enzyme is inactive when assayed in metal-free buffer, and the activity is recovered upon addition of Mg2+ or Mn2+ to the reaction mixture (optima: 5 mM and 0.1 mM, respectively). The enzyme is predicted to be targeted to the chloroplast although this assertion has not been experimentally verified.
   enzyme: geranyl pyrophosphate synthase [Mentha x piperita], gene not recorded; inhibited by alendronate, pamidronate, zoledronate (competitive), herbicide 14A, minodronate (competitive), risedronate; evidence: PMID 11733504, 10557273, 14725857. Note: A protein complex with geranylpyrophosphate synthase (GPPS) activity isolated from peppermint (Mentha x piperita) is composed of two subunits: a large subunit resembling geranylgeranyl pyrophosphate synthases, and a small subunit that does not resemble any known prenyltransferases. Neither subunit is active in prenyltransfer catalysis when expressed alone ). The complex was inactive with GPP or farnesyl pyrophosphate (FPP) as cosubstrates and was therefore devoid of FPP and GGPP synthase activity. Although the complex was initially characterized as a heterodimer, a recent study has shown that most (~ 70%) of the catalytic activity coelutes with a heterotetramer (dimer of the heterodimeric form) whilst the heterodimer accounts for the remaining activity (~ 30%). A number of hybrid complexes were generated using the small subunit of GPPS with geranylgeranyldiphosphate synthases from Taxus Canadensis and Abies grandis (which normally forms homodimers). In both cases, the presence of the GPPS small subunit conferred the ability to the hybrid complexes to catalyze mostly the production of GPP from DMAPP and IPP, suggesting that the small subunit serves to bind to and constrict the GGPPS active site cavity, thereby restricting the ability to conduct elongation beyond the C10 stage.
   enzyme: dimethylallyltranstransferase [Artemisia annua], encoded by FPS1. Note: Catalyzes the sequential condensation of isopentenyl pyrophosphate with dimethylallyl pyrophosphate to form geranylpyrophosphate which leads to the final product farnesyl pyrophosphate.
   enzyme: dimethylallyltranstransferase [Arabidopsis thaliana], encoded by FPS2 (AT4G17190); evidence: PMID 8631820
2. geranyl pyrophosphate + H2O => (3R)-linalool + pyrophosphate (EC 4.2.3.26; 4.2.3.26-RXN)
   enzyme: (R)-linalool synthase [Solanum lycopersicum], encoded by MTS1; evidence: PMID 17440821. Note: A cDNA clone was isolated from tomato (Solanum lycopersicum) leaves. The cDNA was recombinantly expressed in E.coli with one amino acid deleted from the plastid targeting peptide. The molecular mass of the expressed protein was calculated from amino acid sequence to be 70.8 kDa. The protein was shown to catalyze the conversion of geranyl diphosphate into (3R)-linalool.
   enzyme: linalool synthase [Mentha aquatica], encoded by LinS; evidence: PMID 12176064. Note: A cDNA clone was isolated from immature Bergamot mint (Mentha aquatica) leaves. The cDNA was recombinantly expressed in Escherichia coli in its truncated form, which is devoid of the transit peptide (the molecular mass of the truncated protein was determined at 64 kDa ). The protein was shown to catalyze the conversion of geranyl diphosphate into (3R)-linalool.
   enzyme: (-)-linalool synthase [Zea mays], encoded by TPS1; evidence: PMID 12481088. Note: The TPS1 gene was isolated from a maize EST library based on sequence similarities with terpene synthases from other species. This gene was characterized by heterologous expression in Escherichia coli where it was shown to encode a terpene synthase. The bacterial extract containing the heterologous protein was incubated in the presence of geranyl diphosphate, (2E,6E)-farnesyl diphosphate and geranylgeranyl diphosphate. The enzyme did not accept geranylgeranyl diphosphate as substrate. In the presence of (2E,6E)-farnesyl diphosphate, the enzyme produces three acyclic sesquiterpenes: (2E,6E)-farnesol (45%), (3R,6E)-nerolidol (29%) and (E)-β-farnesene (26%). In the presence of geranyl diphosphate, the enzyme produces two acyclic monoterpenes: (3R)-linalool and geraniol. A chiral analysis of linalool showed that it was almost exclusively in its (3R)-enantiomeric form. Divalent cations are required for activity. Mg2+ and Mn2+ ions gave substantial activity (the highest activity was obtained with Mg2+ at 5 mM). The respective Km values for Mg2+ and Mn2+ are 470 and 26 μM.
   enzyme: linalool synthase [Lavandula angustifolia], encoded by LaLins; evidence: PMID 17662687. Note: A cDNA was isolated from lavender Lavandula angustifolia leaves and flowers. The cDNA was recombinantly expressed in E.coli and the molecular weight of the protein was determined at 65.6 kDa. The protein was shown to catalyze the conversion of geranyl pyrophosphate to (3R)-linalool with enantiomeric purity of 98.5%.
   enzyme: linalool synthase [Artemisia annua], encoded by QH1; evidence: PMID 10562427. Note: This enzyme is a monoterpene synthase that catalyzes the formation of (3R)-linalool from geranyl diphosphate. Enzyme activity is located in the plastid chloroplast and it is highly expressed in leaves and not in stems or roots.
   enzyme: (3R)-linalool synthase [Picea abies], encoded by TPS-Lin; evidence: PMID 15310829. Note: A cDNA clone was isolated from the shoots of Norway spruce (Picea abies L. Karst) seedlings. The cDNA cloned and expressed into E. coli where it was tested for its terpene synthase activity in the presence of geranyl pyrophosphate, (2E,6E)-farnesyl pyrophosphate and geranylgeranyl pyrophosphate. In the presence of geranyl pyrophosphate, the enzyme predominantly catalyzed the formation (-)-linalool (96.6%), a small amount of (+)-linalool (1.6%) and trace amounts of (E)-β-ocimene (1.0%), β-myrcene (0.2%), (+)-3-carene (0.2%), and terpinolene (0.1%).

Genes (13): FPS1, GPPS, GGPS1-C, zFPS, G-15940, hbgg, FPS2, MTS1, LinS, TPS1, LaLins, QH1, TPS-Lin
